Reaction: Caffeoyl-CoA + Tryptamine <-> Coenzyme A + N-Caffeoyltryptamine (SABIO-RK)
MetaNetX Reaction: MNXR172603

Oryza sativa: Acyltransferases (EC 2.3.1), TBT1 (Q2R0K3). Source: Evolutionarily Distinct BAHD N-Acyltransferases Are Responsible for Natural Variation of Aromatic Amine Conjugates in Rice (PMID 27354554).
  Caffeoyl-CoA + Tryptamine => N-Caffeoyltryptamine + Coenzyme A; tissue seed; rate law Michaelis-Menten; recombinant; pH 7.4, 37 °C; kcat 0.52 ± 0.02 s^-1, concentration(Tryptamine) 0.0002 M, concentration(Caffeoyl-CoA) 0 to 0.0005 M, kcat/Km(Caffeoyl-CoA) 1000 M^-1 s^-1, Km(Caffeoyl-CoA) 0.000979 ± 0.000126 M
Oryza sativa: Acyltransferases (EC 2.3.1), THT1 (Q338X7). Source: Evolutionarily Distinct BAHD N-Acyltransferases Are Responsible for Natural Variation of Aromatic Amine Conjugates in Rice (PMID 27354554).
  Tryptamine + Caffeoyl-CoA => Coenzyme A + N-Caffeoyltryptamine; tissue seed; rate law Michaelis-Menten; recombinant; pH 7.4, 37 °C; Km(Caffeoyl-CoA) 0.0001389 ± 3.93e-05 M, kcat/Km(Caffeoyl-CoA) 2000 M^-1 s^-1, kcat 0.28 ± 0.01 s^-1, concentration(Tryptamine) 0.0004 M, concentration(Caffeoyl-CoA) 0 to 0.0005 M
Oryza sativa: Acyltransferases (EC 2.3.1), THT2 (Q8LMI4). Source: Evolutionarily Distinct BAHD N-Acyltransferases Are Responsible for Natural Variation of Aromatic Amine Conjugates in Rice (PMID 27354554).
  Caffeoyl-CoA + Tryptamine => Coenzyme A + N-Caffeoyltryptamine; tissue seed; rate law Michaelis-Menten; recombinant; pH 7.4, 37 °C; Km(Caffeoyl-CoA) 0.0007063 ± 8.23e-05 M, kcat/Km(Caffeoyl-CoA) 1000 M^-1 s^-1, concentration(Caffeoyl-CoA) 0 to 0.0005 M, concentration(Tryptamine) 0.0004 M, kcat 0.5 ± 0.06 s^-1